Complex: ADRA2A-TAAR1 complex
Species: Homo sapiens
Database: CORUM
Description: Most in vivo effects of 3-iodothyronamine (3-T1AM) have been thought to be mediated by binding at the trace amine-associated receptor 1 (TAAR1). It has previously been reported that 3-T1AM also binds to the alpha-2A-adrenergic receptor (ADRA2A), which modulates insulin secretion. 3-T1AM induced Gi/o activation at ADRA2A and reduced the norepinephrine (NorEpi)-induced MAPK activation. In ADRA2A/TAAR1 hetero-oligomers, application of NorEpi resulted in uncoupling of the Gi/o signaling pathway, but it did not affect MAPK activation (PMID: 25878061).
Functions: G protein-coupled receptor signaling pathway; insulin secretion; glucose homeostasis; adrenergic receptor signaling pathway
Drugs: The study reports an agonistic effect of 3-T1AM on the ADRA2A-mediated Gi/o pathway but an antagonistic effect on MAPK induced by norepinephrine (NorEpi). Moreover, in ADRA2A/TAAR1 hetero-oligomers, the capacity of NorEpi to stimulate Gi/o signaling is reduced by co-stimulation with 3-T1AM (PMID: 25878061).
Cell line: HEK293 cells
Purification: enzyme linked immunosorbent assay
Reference: PMID 25878061

Subunits (2):
- ADRA2A (adrenoceptor alpha 2A): Alpha-2A adrenergic receptor
- TAAR1 (trace amine associated receptor 1): Trace amine-associated receptor 1
